Ortholog: protein disulfide-isomerase
KEGG ortholog K13996
Symbol: EPS1
EC: 5.3.4.1

Pathways:
Protein processing in endoplasmic reticulum (map04141)

Functional classification:
KEGG Orthology (KO) > Brite Hierarchies > Protein families: genetic information processing > Chaperones and folding catalysts
Enzymes > 5. Isomerases > 5.3  Intramolecular oxidoreductases > 5.3.4  Transposing S-S bonds > 5.3.4.1  protein disulfide-isomerase
Chaperones and folding catalysts > Protein folding catalysts > Protein disulfide isomerase

Genes in model organisms:
Saccharomyces cerevisiae (budding yeast): EPS1
Schizosaccharomyces pombe (fission yeast): pdi3, pdi4

Cross-references:
COG: COG0526
GO: 0003756

References:
Wang Q and Chang A. Substrate recognition in ER-associated degradation mediated by Eps1, a member of the protein disulfide isomerase family. EMBO J 22:3792-802 (2003) doi:10.1093/emboj/cdg378
